Organism: Rhizobium etli (strain CIAT 652)

Sub-pathway: AMP from ADP
Step 1 of 1: Adenylate kinase, gene adk (RHECIAT_CH0001770), UniProt B3PWU2, EC 2.7.4.3
  AMP + ATP = 2 ADP [RHEA:12973]
  Location: Cytoplasm
  Evidence for the pathway: by sequence model

Pathway: AMP biosynthesis via salvage pathway (purine metabolism) in Rhizobium etli (strain CIAT 652).
